Rcl1 (MGI:MGI:1913275)
GO-CAM causal activity model. Organism: Mus musculus.

Annotated activities:
- Rcl1 acts causally upstream of or within endonucleolytic cleavage in 5'-ETS of tricistronic rRNA transcript (SSU-rRNA, 5.8S rRNA, LSU-rRNA) [PMID 25190460]
- Rcl1 acts causally upstream of or within endonucleolytic cleavage in ITS1 to separate SSU-rRNA from 5.8S rRNA and LSU-rRNA from tricistronic rRNA transcript (SSU-rRNA, 5.8S rRNA, LSU-rRNA) [PMID 25190460]
- Rcl1 acts causally upstream of or within rRNA processing [PMID 10790377]
- Rcl1 has not RNA-3'-phosphate cyclase activity [PMID 10790377]
Other statements:
- Rcl1 (located in nucleolus) [PMID 10790377]